Vehicle Emissions
Cricetulus griseus, Comparative Toxicogenomics Database, MeSH D001335

Vehicle Emissions analog results in increased mutagenesis of gene:
- TP53 (PMID 10682588)

Effects on cell and tissue processes:
- Vehicle Emissions analog results in increased cellular response to DNA damage stimulus, in CHO Cells (PMID 6085263)
- Vehicle Emissions analog results in increased cellular response to DNA damage stimulus, in Lung, Cells, Cultured (PMID 6085263)
